EC 3.1.1.27: 4-pyridoxolactonase (BRENDA)
KEGG pathways: Microbial metabolism in diverse environments; Vitamin B6 metabolism
MetaCyc pathways: vitamin B6 degradation I

Jong, Y.J.; Snell, E.E. Enzymes of vitamin B6 degradation. Purification and properties of 4- and 5-pyridoxolactonases (1986), J. Biol. Chem., 261, 15112-15114.
Organisms: Pseudomonas sp.
Protein: MA-1
Natural substrates and products: 4-Pyridoxolactone + H2O -> ? (vitamin B6 degradation)
Substrates and products: 4-pyridoxolactone + H2O -> 4-pyridoxate (no hydrolysis of 5-pyridoxolactone)
Inhibitors (-): 5-Pyridoxolactone; HgCl2; p-chloromercuribenzoate; Zn2+
KM: 0.0059 mM for 4-Pyridoxolactone
Specific activity: 35.2 µmol/min/mg
Subunits: dimer (2 * 28000, SDS-PAGE)
Molecular weight: 28000 Da (2 * 28000, SDS-PAGE); 54000 Da (gel filtration)
pH optimum: 7
pH range: 5.9-8.7 (50% of maximal activity at pH 5.9 and pH 8.7)

Burg, R.W.; Snell, E.E. The bacterial oxidation of vitamin B6. VI. Pyridoxal dehydrogenase and 4-pyridoxolactonase (1969), J. Biol. Chem., 244, 2585-2589.
Organisms: Pseudomonas sp.
Protein: MA-1
Natural substrates and products: 4-Pyridoxolactone + H2O -> ? (vitamin B6 degradation)
Substrates and products: 4-pyridoxolactone + H2O -> 4-pyridoxate
Inhibitors (-): 1,10-phenanthroline; 1,7-phenanthroline; 4-Pyridoxolactone (substrate inhibition above 0. 02 mM); p-phenanthroline
KM: 0.0031 mM for 4-Pyridoxolactone
pH range: 4-10

Funami, J.; Yoshikane, Y.; Kobayashi, H.; Yokochi, N.; Yuan, B.; Iwasaki, K.; Ohnishi, K.; Yagi, T. 4-Pyridoxolactonase from a symbiotic nitrogen-fixing bacterium Mesorhizobium loti: cloning, expression, and characterization (2005), Biochim. Biophys. Acta, 1753, 234-239.
Organisms: Mesorhizobium loti
Protein: overexpression in Escherichia coli
Substrates and products: 4-pyridoxate <=> 4-pyridoxolactone + H2O; 4-pyridoxolactone + H2O <=> 4-pyridoxate; N-hexanoyl-D,L-homoserine lactone + H2O -> N-hexanoyl-D,L-homoserine (41% of the activity with 4-pyridoxolactone)
Metals and ions: Zn2+ (one mole per mole of subunit, tightly bound to the protein)
Inhibitors (-): 5-Pyridoxolactone (competitive); Hg2+ (0.1 mM, complete inhibition)
Ki: 0.15 mM for 5-Pyridoxolactone (pH 7.5)
KM: 0.008 mM for 4-Pyridoxolactone (pH 7.5); 0.319 mM for 4-pyridoxate (pH 7.5)
kcat: 1.4 s-1 for 4-pyridoxate (pH 7.5); 12.2 s-1 for 4-Pyridoxolactone (pH 7.5)
Subunits: dimer (2 * 31000, SDS-PAGE, 2 * 29855, calculated); N-terminal amino acid sequence
Molecular weight: 29855 Da (2 * 31000, SDS-PAGE, 2 * 29855, calculated); 31000 Da (2 * 31000, SDS-PAGE, 2 * 29855, calculated); 59000 Da (gel filtration)
pH optimum: 7.5
pH range: 5 (36% of maximum activity); 9.5 (10% of maximum activity)
Temperature optimum: 60-70 °C
Thermal stability: 50 °C (10 min, stable); 55 °C (10 min, 64% residual activity); 60 °C (10 min, 14% residual activity)
Stability: enzyme shows very low activity in Tris-HCl bufffers

Matsuda, S.; Yokochi, N.; Yoshikane, Y.; Kobayashi, J.; Huy, C.N.; Baba, S.; Kuramitsu, S.; Mikami, B.; Yagi, T. Crystallization and preliminary X-ray analysis of 4-pyridoxolactonase from Mesorhizobium loti (2009), Acta Crystallogr. Sect. F, 65, 886-889.
Organisms: Mesorhizobium loti, Mesorhizobium loti MAFF303099
Substrates and products: 4-pyridoxolactone + H2O -> 4-pyridoxate [Mesorhizobium loti, Mesorhizobium loti MAFF303099]
Subunits: x * 31000, SDS-PAGE [Mesorhizobium loti]
Molecular weight: 31000 Da (x * 31000, SDS-PAGE) [Mesorhizobium loti]
Crystal structure: by the sitting-drop vapour-diffusion method, at 4°C. Free enzyme to 2.0 A resolution, belongs to the monoclinic space group C2, with unit-cell parameters a = 77.93, b = 38.88, c = 81.60 A, beta = 117.33. The 5-pyridoxolactone-bound enzyme to 1.9 A resolution, belongs to the monoclinic space group C2, with unit-cell parameters a = 86.24, b = 39.35, c = 82.68 A, beta = 118.02 [Mesorhizobium loti]
Cloning: overexpressed in Escherichia coli BL21 (DE3) cells harbouring plasmid pET21a6805 [Mesorhizobium loti]
Purification: recombinant enzyme purified sequentially by gel filtration and ammonium sulfate precipitation [Mesorhizobium loti]
Names used: 4-pyridoxolactonase [Mesorhizobium loti]

Kobayashi, J.; Yoshikane, Y.; Yagi, T.; Baba, S.; Mizutani, K.; Takahashi, N.; Mikami, B. Structure of 4-pyridoxolactonase from Mesorhizobium loti (2014), Acta Crystallogr. Sect. F, 70, 424-432.
Organisms: Mesorhizobium loti
Protein: mlr6805 (Q988B9)
Natural substrates and products: 4-pyridoxolactone + H2O -> 4-pyridoxate
Metals and ions: Zn2+ (dependent on)
Inhibitors (-): 5-Pyridoxolactone (competitve inhibitor)
Subunits: homodimer (x-ray crystallography)
Crystal structure: native and SeMet-labelled protein in complex with 5-pyridoxolactone, sitting drop vapor diffusion method, using 20% (w/v) PEG 3350, 50 mM ammonium citrate, pH 5.1
Cloning: expressed in Escherichia coli B834 (DE3) cells
Purification: Ni-NTA agarose column chromatography, hydroxyapatite column chromatography, and Shodex protein KW-803 gel filtration